RHEA:27830: beta-phellandrene synthase (neryl-diphosphate-cyclizing)

Enzyme classification: EC 4.2.3.51, beta-phellandrene synthase (neryl-diphosphate-cyclizing)
Equation: neryl diphosphate = beta-phellandrene + diphosphate
Left side:
- neryl diphosphate [neryl diphosphate(3−)]: CHEBI:57665; formula C10H17O7P2, charge -3; SMILES CC(C)=CCC/C(C)=C\COP(=O)([O-])OP(=O)([O-])[O-]
Right side:
- beta-phellandrene [β-phellandrene]: CHEBI:48741; formula C10H16, charge 0; SMILES C=C1C=CC(C(C)C)CC1
- diphosphate [diphosphate(3−)]: CHEBI:33019; formula HO7P2, charge -3; SMILES O=P([O-])([O-])OP(=O)([O-])O
Reaction SMILES (left to right): CC(C)=CCC/C(C)=C\COP(=O)([O-])OP(=O)([O-])[O-]>>C=C1C=CC(C(C)C)CC1.O=P([O-])([O-])OP(=O)([O-])O
Status: approved, chemically balanced.
Cross-references: MetaCyc RXN-8584; KEGG R09687

Enzymes curated in Swiss-Prot (1 proteins, 1 organisms):
- Solanum lycopersicum (Tomato) (Lycopersicon esculentum): PHS1, Beta-phellandrene synthase (neryl-diphosphate-cyclizing), chloroplastic (C1K5M3; experimental; PMID:19487664)

Literature: PMID:19487664
